Transport reactions in Rickettsia helvetica (part 3 of 3)
Subsystem of Lesiczka2024 - Genome-scale metabolic model of Rickettsia helvetica (BioModels MODEL2404170002), a genome-scale metabolic model of Rickettsia helvetica. It holds 399 reactions and 87 genes.
The model assigns no subsystems; reactions are grouped by the KEGG pathway of their KEGG reaction, so a group may be only a fragment of its pathway.

275. Phosphatidylethanolamine transport via ABC system (n-C14:1, periplasm) (PE141abcpp)
   ATP [cytosol] + H2O [cytosol] + Phosphatidylethanolamine (ditetradec-7-enoyl, n-C14:1) [cytosol] → ADP [cytosol] + H+ [cytosol] + Phosphatidylethanolamine (ditetradec-7-enoyl, n-C14:1) [periplasm] + Phosphate [cytosol]
   Genes: Ir9_Rh_00849 or Ir9_Rh_01156

276. Phosphatidylethanolamine transport via ABC system (n-C16:0, periplasm) (PE160abcpp)
   ATP [cytosol] + H2O [cytosol] + Phosphatidylethanolamine (dihexadecanoyl, n-C16:0) [cytosol] → ADP [cytosol] + H+ [cytosol] + Phosphatidylethanolamine (dihexadecanoyl, n-C16:0) [periplasm] + Phosphate [cytosol]
   Genes: Ir9_Rh_00849 or Ir9_Rh_01156

277. Phosphatidylethanolamine transport via ABC system (n-C16:1, periplasm) (PE161abcpp)
   ATP [cytosol] + H2O [cytosol] + Phosphatidylethanolamine (dihexadec-9enoyl, n-C16:1) [cytosol] → ADP [cytosol] + H+ [cytosol] + Phosphatidylethanolamine (dihexadec-9enoyl, n-C16:1) [periplasm] + Phosphate [cytosol]
   Genes: Ir9_Rh_00849 or Ir9_Rh_01156

278. Phosphatidylethanolamine transport via ABC system (n-C18:0, periplasm) (PE180abcpp)
   ATP [cytosol] + H2O [cytosol] + Phosphatidylethanolamine (dioctadecanoyl, n-C18:0) [cytosol] → ADP [cytosol] + H+ [cytosol] + Phosphatidylethanolamine (dioctadecanoyl, n-C18:0) [periplasm] + Phosphate [cytosol]
   Genes: Ir9_Rh_00849 or Ir9_Rh_01156

279. Phosphatidylethanolamine transport via ABC system (n-C18:1, periplasm) (PE181abcpp)
   ATP [cytosol] + H2O [cytosol] + Phosphatidylethanolamine (dioctadec-11-enoyl, n-C18:1) [cytosol] → ADP [cytosol] + H+ [cytosol] + Phosphatidylethanolamine (dioctadec-11-enoyl, n-C18:1) [periplasm] + Phosphate [cytosol]
   Genes: Ir9_Rh_00849 or Ir9_Rh_01156

280. Phosphatidylglycerol transport via ABC system (n-C12:0, periplasm) (PG120abcpp)
   ATP [cytosol] + H2O [cytosol] + Phosphatidylglycerol (didodecanoyl, n-C12:0) [cytosol] → ADP [cytosol] + H+ [cytosol] + Phosphatidylglycerol (didodecanoyl, n-C12:0) [periplasm] + Phosphate [cytosol]
   Genes: Ir9_Rh_00849 or Ir9_Rh_01156

281. Phosphatidylglycerol transport via ABC system (n-C14:0, periplasm) (PG140abcpp)
   ATP [cytosol] + H2O [cytosol] + Phosphatidylglycerol (ditetradecanoyl, n-C14:0) [cytosol] → ADP [cytosol] + H+ [cytosol] + Phosphatidylglycerol (ditetradecanoyl, n-C14:0) [periplasm] + Phosphate [cytosol]
   Genes: Ir9_Rh_00849 or Ir9_Rh_01156

282. Phosphatidylglycerol transport via ABC system (n-C14:1, periplasm) (PG141abcpp)
   ATP [cytosol] + H2O [cytosol] + Phosphatidylglycerol (ditetradec-7-enoyl, n-C14:1) [cytosol] → ADP [cytosol] + H+ [cytosol] + Phosphatidylglycerol (ditetradec-7-enoyl, n-C14:1) [periplasm] + Phosphate [cytosol]
   Genes: Ir9_Rh_00849 or Ir9_Rh_01156

283. Phosphatidylglycerol transport via ABC system (n-C16:0, periplasm) (PG160abcpp)
   ATP [cytosol] + H2O [cytosol] + Phosphatidylglycerol (dihexadecanoyl, n-C16:0) [cytosol] → ADP [cytosol] + H+ [cytosol] + Phosphatidylglycerol (dihexadecanoyl, n-C16:0) [periplasm] + Phosphate [cytosol]
   Genes: Ir9_Rh_00849 or Ir9_Rh_01156

284. Phosphatidylglycerol transport via ABC system (n-C16:1, periplasm) (PG161abcpp)
   ATP [cytosol] + H2O [cytosol] + Phosphatidylglycerol (dihexadec-9-enoyl, n-C16:1) [cytosol] → ADP [cytosol] + H+ [cytosol] + Phosphatidylglycerol (dihexadec-9-enoyl, n-C16:1) [periplasm] + Phosphate [cytosol]
   Genes: Ir9_Rh_00849 or Ir9_Rh_01156

285. Phosphatidylglycerol transport via ABC system (n-C18:0, periplasm) (PG180abcpp)
   ATP [cytosol] + H2O [cytosol] + Phosphatidylglycerol (dioctadecanoyl, n-C18:0) [cytosol] → ADP [cytosol] + H+ [cytosol] + Phosphatidylglycerol (dioctadecanoyl, n-C18:0) [periplasm] + Phosphate [cytosol]
   Genes: Ir9_Rh_00849 or Ir9_Rh_01156

286. Phosphatidylglycerol transport via ABC system (n-C18:1, periplasm) (PG181abcpp)
   ATP [cytosol] + H2O [cytosol] + Phosphatidylglycerol (dioctadec-11-enoyl, n-C18:1) [cytosol] → ADP [cytosol] + H+ [cytosol] + Phosphatidylglycerol (dioctadec-11-enoyl, n-C18:1) [periplasm] + Phosphate [cytosol]
   Genes: Ir9_Rh_00849 or Ir9_Rh_01156

287. Phosphatidylglycerophosphate transport via ABC system (n-C12:0, periplasm) (PGP120abcpp)
   ATP [cytosol] + H2O [cytosol] + Phosphatidylglycerophosphate (didodecanoyl, n-C12:0) [cytosol] → ADP [cytosol] + H+ [cytosol] + Phosphatidylglycerophosphate (didodecanoyl, n-C12:0) [periplasm] + Phosphate [cytosol]
   Genes: Ir9_Rh_00849 or Ir9_Rh_01156

288. Phosphatidylglycerophosphate transport via ABC system (n-C14:0, periplasm) (PGP140abcpp)
   ATP [cytosol] + H2O [cytosol] + Phosphatidylglycerophosphate (ditetradecanoyl, n-C14:0) [cytosol] → ADP [cytosol] + H+ [cytosol] + Phosphatidylglycerophosphate (ditetradecanoyl, n-C14:0) [periplasm] + Phosphate [cytosol]
   Genes: Ir9_Rh_00849 or Ir9_Rh_01156

289. Phosphatidylglycerophosphate transport via ABC system (n-C14:1, periplasm) (PGP141abcpp)
   ATP [cytosol] + H2O [cytosol] + Phosphatidylglycerophosphate (ditetradec-7-enoyl, n-C14:1) [cytosol] → ADP [cytosol] + H+ [cytosol] + Phosphatidylglycerophosphate (ditetradec-7-enoyl, n-C14:1) [periplasm] + Phosphate [cytosol]
   Genes: Ir9_Rh_00849 or Ir9_Rh_01156

290. Phosphatidylglycerophosphate transport via ABC system (n-C16:0, periplasm) (PGP160abcpp)
   ATP [cytosol] + H2O [cytosol] + Phosphatidylglycerophosphate (dihexadecanoyl, n-C16:0) [cytosol] → ADP [cytosol] + H+ [cytosol] + Phosphatidylglycerophosphate (dihexadecanoyl, n-C16:0) [periplasm] + Phosphate [cytosol]
   Genes: Ir9_Rh_00849 or Ir9_Rh_01156

291. Phosphatidylglycerophosphate transport via ABC system (n-C16:1, periplasm) (PGP161abcpp)
   ATP [cytosol] + H2O [cytosol] + Phosphatidylglycerophosphate (dihexadec-9-enoyl, n-C16:1) [cytosol] → ADP [cytosol] + H+ [cytosol] + Phosphatidylglycerophosphate (dihexadec-9-enoyl, n-C16:1) [periplasm] + Phosphate [cytosol]
   Genes: Ir9_Rh_00849 or Ir9_Rh_01156

292. Phosphatidylglycerophosphate transport via ABC system (n-C18:0, periplasm) (PGP180abcpp)
   ATP [cytosol] + H2O [cytosol] + Phosphatidylglycerophosphate (dioctadecanoyl, n-C18:0) [cytosol] → ADP [cytosol] + H+ [cytosol] + Phosphatidylglycerophosphate (dioctadecanoyl, n-C18:0) [periplasm] + Phosphate [cytosol]
   Genes: Ir9_Rh_00849 or Ir9_Rh_01156

293. Phosphatidylglycerophosphate transport via ABC system (n-C18:1, periplasm) (PGP181abcpp)
   ATP [cytosol] + H2O [cytosol] + Phosphatidylglycerophosphate (dioctadec-11-enoyl, n-C18:1) [cytosol] → ADP [cytosol] + H+ [cytosol] + Phosphatidylglycerophosphate (dioctadec-11-enoyl, n-C18:1) [periplasm] + Phosphate [cytosol]
   Genes: Ir9_Rh_00849 or Ir9_Rh_01156

294. PHEabc
   ATP [cytosol] + H2O [cytosol] + L-Phenylalanine [extracellular space] → ADP [cytosol] + H+ [cytosol] + L-Phenylalanine [cytosol] + Phosphate [cytosol]
   Genes: Ir9_Rh_00484

295. Phosphate reversible transport via symport (periplasm) (PIt2rpp)
   H+ [periplasm] + Phosphate [periplasm] → H+ [cytosol] + Phosphate [cytosol]

296. Phosphate transport via diffusion (extracellular to periplasm) (PItex)
   Phosphate [extracellular space] ⇌ Phosphate [periplasm]
   Genes: Ir9_Rh_00313

297. Propanoyl phosphate transport (transport mechanism unknown - evidence from biolog data) (PPAP_Et)
   Propanoyl phosphate [extracellular space] ⇌ Propanoyl phosphate [cytosol]

298. Propionate transport via diffusion (PPAtex)
   Propionate (n-C3:0) [extracellular space] ⇌ Propionate (n-C3:0) [periplasm]
   Genes: Ir9_Rh_00313

299. H+/Propionate symporter (periplasm) (PPAt2pp)
   H+ [periplasm] + Propionate (n-C3:0) [periplasm] → H+ [cytosol] + Propionate (n-C3:0) [cytosol]

300. Diphosphate transport in via ABC system (PPIabc)
   ATP [cytosol] + H2O [cytosol] + Diphosphate [extracellular space] → ADP [cytosol] + H+ [cytosol] + Phosphate [cytosol] + Diphosphate [cytosol]

301. L-Prolinylglycine transport via diffusion (extracellular to periplasm) (PROGLYtex)
   L-Prolinylglycine [extracellular space] ⇌ L-Prolinylglycine [periplasm]

302. L-Prolinylglycine (Pro-Gly) transport via ABC system (periplasm) (PROGLYabcpp)
   ATP [cytosol] + H2O [cytosol] + L-Prolinylglycine [periplasm] → ADP [cytosol] + H+ [cytosol] + Phosphate [cytosol] + L-Prolinylglycine [cytosol]

303. L-proline transport via ABC system (PROabc)
   ATP [cytosol] + H2O [cytosol] + L-Proline [extracellular space] → ADP [cytosol] + H+ [cytosol] + Phosphate [cytosol] + L-Proline [cytosol]
   Genes: Ir9_Rh_00484

304. L proline reversible transport via proton symport (PROt2r)
   H+ [extracellular space] + L-Proline [extracellular space] → H+ [cytosol] + L-Proline [cytosol]
   Genes: Ir9_Rh_00511 or Ir9_Rh_00657 or Ir9_Rh_01016

305. L-proline transport via diffusion (extracellular to periplasm) (PROtex)
   L-Proline [extracellular space] ⇌ L-Proline [periplasm]

306. L-proline transport via ABC system (periplasm) (PROabcpp)
   ATP [cytosol] + H2O [cytosol] + L-Proline [periplasm] → ADP [cytosol] + H+ [cytosol] + Phosphate [cytosol] + L-Proline [cytosol]
   Genes: Ir9_Rh_00484 or Ir9_Rh_01117

307. L-proline reversible transport via proton symport (periplasm) (PROt2rpp)
   H+ [periplasm] + L-Proline [periplasm] → H+ [cytosol] + L-Proline [cytosol]
   Genes: Ir9_Rh_00434 or Ir9_Rh_00511

308. Putrescine transport via ABC system (PTRCabc), EC 3.6.3.31
   ATP [cytosol] + H2O [cytosol] + Putrescine [extracellular space] → ADP [cytosol] + H+ [cytosol] + Phosphate [cytosol] + Putrescine [cytosol]
   Genes: Ir9_Rh_01116

309. Pyridoxine transport via diffusion (PYDXNtr)
   Pyridoxine [extracellular space] ⇌ Pyridoxine [cytosol]

310. Pyruvate transport via diffusion (extracellular to periplasm) (PYRtex)
   Pyruvate [extracellular space] ⇌ Pyruvate [periplasm]
   Genes: Ir9_Rh_00313

311. Pyruvate reversible transport via proton symport (periplasm) (PYRt2rpp)
   H+ [periplasm] + Pyruvate [periplasm] → H+ [cytosol] + Pyruvate [cytosol]

312. Quinate transport (transport mechanism unknown - evidence from biolog data) (QUIN_Et)
   Quinate [extracellular space] ⇌ Quinate [cytosol]

313. Riboflavin transport in via proton symport (RIBFLVt2)
   H+ [extracellular space] + Riboflavin C17H20N4O6 [extracellular space] → H+ [cytosol] + Riboflavin C17H20N4O6 [cytosol]

314. Salmochelin S4 Fe III transport via ton system extracellular (SALCHS4FEtonex)
   H+ [periplasm] + Salmochelin-S4-Fe-III [extracellular space] → H+ [cytosol] + Salmochelin-S4-Fe-III [periplasm]
   Genes: Ir9_Rh_01010 and Ir9_Rh_01011

315. Salmochelin S4 Fe III transport via ABC system periplasm (SALCHS4FEabcpp)
   ATP [cytosol] + H2O [cytosol] + Salmochelin-S4-Fe-III [periplasm] → ADP [cytosol] + H+ [cytosol] + Phosphate [cytosol] + Salmochelin-S4-Fe-III [cytosol]

316. Salmochelin S4 transport via ABC system periplasm (SALCHS4abcpp)
   ATP [cytosol] + H2O [cytosol] + Salmochelin-S4 [cytosol] → ADP [cytosol] + H+ [cytosol] + Phosphate [cytosol] + Salmochelin-S4 [periplasm]
   Genes: Ir9_Rh_01018

317. Salmochelin S4 transport secretion periplasm (SALCHS4tex)
   H+ [periplasm] + Salmochelin-S4 [periplasm] → H+ [cytosol] + Salmochelin-S4 [extracellular space]

318. L-serine transport via ABC system (SERabc)
   ATP [cytosol] + H2O [cytosol] + L-Serine [extracellular space] → ADP [cytosol] + H+ [cytosol] + Phosphate [cytosol] + L-Serine [cytosol]
   Genes: Ir9_Rh_00484

319. SKMt2
   H+ [extracellular space] + Shikimate [extracellular space] → H+ [cytosol] + Shikimate [cytosol]
   Genes: Ir9_Rh_00433

320. Sulfate transport via diffusion (extracellular to periplasm) (SO4tex)
   Sulfate [extracellular space] ⇌ Sulfate [periplasm]
   Genes: Ir9_Rh_00313

321. Sulfate transport in via proton symport (periplasm to cytoplasm) (SO4t2pp)
   H+ [periplasm] + Sulfate [periplasm] → H+ [cytosol] + Sulfate [cytosol]

322. Succinate transport via diffusion in (periplasm) (SUCCt1pp)
   Succinate [periplasm] ⇌ Succinate [cytosol]

323. Succinate transport via proton symport (2 H) (periplasm) (SUCCt2_2pp)
   2 H+ [periplasm] + Succinate [periplasm] → 2 H+ [cytosol] + Succinate [cytosol]
   Genes: Ir9_Rh_00802

324. Succinate transport via proton symport (SUCCt2r)
   H+ [extracellular space] + Succinate [extracellular space] → H+ [cytosol] + Succinate [cytosol]
   Genes: Ir9_Rh_00802

325. Sulfate transport via ABC system (SULabc), EC 3.6.3.25
   ATP [cytosol] + H2O [cytosol] + Sulfate [extracellular space] → ADP [cytosol] + H+ [cytosol] + Phosphate [cytosol] + Sulfate [cytosol]
   Genes: Ir9_Rh_01004

326. Sulfur diffusion (St)
   Sulfur [extracellular space] ⇌ Sulfur [cytosol]
   Genes: none (spontaneous)

327. NAD(P) transhydrogenase (periplasm) (THD2pp), EC 1.6.1.1
   2 H+ [periplasm] + NADH [cytosol] + NADP+ [cytosol] → 2 H+ [cytosol] + NAD+ [cytosol] + NADPH [cytosol]
   Genes: Ir9_Rh_00476 or (Ir9_Rh_00476 and Ir9_Rh_00654)

328. Thiamine transport via diffusion (extracellular to periplasm) (THMtex)
   Thiamin [extracellular space] ⇌ Thiamin [periplasm]

329. Thiamine transport via ABC system (periplasm) (THMabcpp)
   ATP [cytosol] + H2O [cytosol] + Thiamin [periplasm] → ADP [cytosol] + H+ [cytosol] + Phosphate [cytosol] + Thiamin [cytosol]
   Genes: Ir9_Rh_01117

330. L-threonine transport via ABC system (THRabc)
   ATP [cytosol] + H2O [cytosol] + L-Threonine [extracellular space] → ADP [cytosol] + H+ [cytosol] + Phosphate [cytosol] + L-Threonine [cytosol]
   Genes: Ir9_Rh_00484

331. Thymine reversible transport via facilated diffusion (THYMt)
   Thymine [extracellular space] ⇌ Thymine [cytosol]
   Genes: Ir9_Rh_00446

332. TRPabc
   ATP [cytosol] + H2O [cytosol] + L-Tryptophan [extracellular space] → ADP [cytosol] + H+ [cytosol] + Phosphate [cytosol] + L-Tryptophan [cytosol]
   Genes: Ir9_Rh_00484

333. Thiosulfate transport via ABC system (TSULabc), EC 3.6.3.25
   ATP [cytosol] + H2O [cytosol] + Thiosulfate [extracellular space] → ADP [cytosol] + H+ [cytosol] + Phosphate [cytosol] + Thiosulfate [cytosol]
   Genes: Ir9_Rh_01004

334. Tetradecanoate transport via proton symport (TTDCAt2pp)
   H+ [periplasm] + Tetradecanoate (n-C14:0) [periplasm] → H+ [cytosol] + Tetradecanoate (n-C14:0) [cytosol]

335. TYRabc
   ATP [cytosol] + H2O [cytosol] + L-Tyrosine [extracellular space] → ADP [cytosol] + H+ [cytosol] + Phosphate [cytosol] + L-Tyrosine [cytosol]
   Genes: Ir9_Rh_00484

336. L-tyrosine transport via diffusion (extracellular to periplasm) (TYRtex)
   L-Tyrosine [extracellular space] ⇌ L-Tyrosine [periplasm]

337. L-tyrosine reversible transport via proton symport (periplasm) (TYRt2rpp)
   H+ [periplasm] + L-Tyrosine [periplasm] → H+ [cytosol] + L-Tyrosine [cytosol]
   Genes: Ir9_Rh_01485

338. Uracil transport via facilated diffusion (URAt)
   Uracil [extracellular space] ⇌ Uracil [cytosol]
   Genes: Ir9_Rh_00446

339. Urea transport via ABC system (periplasm) (UREAabcpp)
   ATP [cytosol] + H2O [cytosol] + Urea [periplasm] → ADP [cytosol] + H+ [cytosol] + Phosphate [cytosol] + Urea [cytosol]
   Genes: Ir9_Rh_01116

340. Urea transport via facilitate diffusion (periplasm) (UREAtpp)
   Urea [periplasm] ⇌ Urea [cytosol]

341. L-valine transport via ABC system (VALabc)
   ATP [cytosol] + H2O [cytosol] + L-Valine [extracellular space] → ADP [cytosol] + H+ [cytosol] + Phosphate [cytosol] + L-Valine [cytosol]
   Genes: Ir9_Rh_00484

342. L-valine transport via diffusion (extracellular to periplasm) (VALtex)
   L-Valine [extracellular space] ⇌ L-Valine [periplasm]
   Genes: Ir9_Rh_00313

343. L-valine transport via ABC system (periplasm) (VALabcpp)
   ATP [cytosol] + H2O [cytosol] + L-Valine [periplasm] → ADP [cytosol] + H+ [cytosol] + Phosphate [cytosol] + L-Valine [cytosol]
   Genes: Ir9_Rh_00484

344. Major Facilitator(MFS) TCDB:2.A.18.6.3 (r1143)
   L-Aspartate [extracellular space] + Sodium [extracellular space] → L-Aspartate [cytosol] + Sodium [cytosol]
   Genes: Ir9_Rh_00802

345. Major Facilitator(MFS) TCDB:2.A.1.44.1 (r2535)
   L-Homoserine [extracellular space] ⇌ L-Homoserine [cytosol]

346. Acetoin transport via ABC system (ACTNabc)
   R Acetoin [extracellular space] + ATP [cytosol] + H2O [cytosol] → R Acetoin [cytosol] + ADP [cytosol] + H+ [cytosol] + Phosphate [cytosol]
   Genes: Ir9_Rh_00199 or Ir9_Rh_00200

347. Acetoin efflux  via ABC system (ACTNabc1)
   R Acetoin [cytosol] + ATP [cytosol] + H2O [cytosol] → R Acetoin [extracellular space] + ADP [cytosol] + H+ [cytosol] + Phosphate [cytosol]
   Genes: Ir9_Rh_00199

348. Ampicilin  transport out via proton antiport TtgABC system  periplasmexternal (APCt6)
   Ampicillin [periplasm] + H+ [periplasm] → Ampicillin [extracellular space] + H+ [cytosol]
   Genes: (Ir9_Rh_00231 and Ir9_Rh_00690 and Ir9_Rh_00691) or (Ir9_Rh_00783 and Ir9_Rh_01201 and Ir9_Rh_01204)

349. Ampicilin transport  extracellular (APCtex)
   Ampicillin [extracellular space] ⇌ Ampicillin [periplasm]

350. Release of biotin across the basolatral membrane (BTNTe)
   Biotin [cytosol] ⇌ Biotin [extracellular space]
   Genes: Ir9_Rh_01043

351. Biotin uptake (BTNt2i)
   Biotin [extracellular space] + H+ [extracellular space] → Biotin [cytosol] + H+ [cytosol]
   Genes: Ir9_Rh_01043

352. Cadmium (Cd+2) transport out via proton antiport (periplasm) (CD2t3pp)
   Cadmium [cytosol] + H+ [periplasm] → Cadmium [periplasm] + H+ [cytosol]
   Genes: Ir9_Rh_00424

353. Cadmium  Cd2  transport out via proton antiport  periplasmexternal (CD2t6)
   Cadmium [periplasm] + H+ [periplasm] → Cadmium [extracellular space] + H+ [cytosol]
   Genes: Ir9_Rh_00784

354. Cadmium (Cd+2) transport via diffusion (extracellular to periplasm) (CD2tex)
   Cadmium [extracellular space] ⇌ Cadmium [periplasm]
   Genes: Ir9_Rh_00313

355. Cadmium (+2) transport in via permease (no H+) (CD2tpp)
   Cadmium [periplasm] → Cadmium [cytosol]

356. Cadmium  Cd2  transport out via proton antiport  cytosolexternal (CD2t5)
   Cadmium [cytosol] + H+ [periplasm] → Cadmium [extracellular space] + H+ [cytosol]
   Genes: Ir9_Rh_00784

357. Chloramphenicol transport via diffusion (extracellular to periplasm) (CMtex)
   Chloramphenicol [extracellular space] ⇌ Chloramphenicol [periplasm]

358. Chloramphenicol transport via TolC system (CMtpp)
   Chloramphenicol [periplasm] + H+ [periplasm] → Chloramphenicol [extracellular space] + H+ [cytosol]
   Genes: (Ir9_Rh_00231 and Ir9_Rh_00690 and Ir9_Rh_00691) or (Ir9_Rh_00783 and Ir9_Rh_01201 and Ir9_Rh_01204) or (Ir9_Rh_00884 and Ir9_Rh_01197 and Ir9_Rh_01201)

359. Mercury (Hg+2) transport out via proton antiport (periplasm) (HG2t3pp)
   H+ [periplasm] + Mercury charged 2 [cytosol] → H+ [cytosol] + Mercury charged 2 [periplasm]
   Genes: Ir9_Rh_00424

360. Mercury  Hg2  transport via diffusion  periplasm to cytoplasm (HG2tppi)
   Mercury charged 2 [periplasm] → Mercury charged 2 [cytosol]

361. Indole transport via proton symport, irreversible (periplasm) (INDOLEt2pp)
   H+ [periplasm] + Indole [periplasm] → H+ [cytosol] + Indole [cytosol]
   Genes: Ir9_Rh_01197 or (Ir9_Rh_00783 and Ir9_Rh_01201) or (Ir9_Rh_00884 and Ir9_Rh_01201) or (Ir9_Rh_01197 and Ir9_Rh_01201) or (Ir9_Rh_00884 and Ir9_Rh_01197 and Ir9_Rh_01201)

362. Indole transport out via proton antiport  cytosolexternal (INDOLEt5)
   H+ [periplasm] + Indole [cytosol] → H+ [cytosol] + Indole [extracellular space]
   Genes: (Ir9_Rh_00231 and Ir9_Rh_00690 and Ir9_Rh_00691) or (Ir9_Rh_00783 and Ir9_Rh_01201 and Ir9_Rh_01204)

363. Indole transport via diffusion (extracellular to periplasm) (INDOLEtex)
   Indole [extracellular space] ⇌ Indole [periplasm]

364. Indole transport out via proton antiport  periplasmexternal (INDOLEt6)
   H+ [periplasm] + Indole [periplasm] → H+ [cytosol] + Indole [extracellular space]
   Genes: (Ir9_Rh_00231 and Ir9_Rh_00690 and Ir9_Rh_00691) or (Ir9_Rh_00783 and Ir9_Rh_01201 and Ir9_Rh_01204)

365. Potassium transport via uniport (facilitated diffusion) (Kt1)
   Potassium [extracellular space] ⇌ Potassium [cytosol]

366. Potassium transport out via proton antiport (periplasm) (Kt3pp)
   H+ [periplasm] + Potassium [cytosol] → H+ [cytosol] + Potassium [periplasm]
   Genes: Ir9_Rh_00369 or (Ir9_Rh_00939 and Ir9_Rh_00966)

367. Potassium transport via diffusion (extracellular to periplasm) (Ktex)
   Potassium [extracellular space] ⇌ Potassium [periplasm]
   Genes: Ir9_Rh_00313

368. Potassium transport out via proton antiport (Kt3r)
   H+ [extracellular space] + Potassium [cytosol] → H+ [cytosol] + Potassium [extracellular space]
   Genes: Ir9_Rh_00938 or Ir9_Rh_00965

369. L-lysine transport via ABC system (LYSabc), EC 3.6.3.21
   ATP [cytosol] + H2O [cytosol] + L-Lysine [extracellular space] → ADP [cytosol] + H+ [cytosol] + L-Lysine [cytosol] + Phosphate [cytosol]
   Genes: Ir9_Rh_00484

370. L lysine transport out via proton antiport reversible (LYSt3r)
   H+ [extracellular space] + L-Lysine [cytosol] → H+ [cytosol] + L-Lysine [extracellular space]
   Genes: Ir9_Rh_01345

371. Malate transport via proton symport (2 H) (MALt2_2)
   2 H+ [extracellular space] + L-Malate [extracellular space] → 2 H+ [cytosol] + L-Malate [cytosol]
   Genes: Ir9_Rh_00802

372. MALt3r
   H+ [extracellular space] + L-Malate [cytosol] → H+ [cytosol] + L-Malate [extracellular space]
   Genes: Ir9_Rh_01242

373. L malate reversible transport via proton symport (MALt2r)
   H+ [extracellular space] + L-Malate [extracellular space] → H+ [cytosol] + L-Malate [cytosol]
   Genes: Ir9_Rh_00802

374. Malate transport via diffusion (extracellular to periplasm) (MALtex)
   L-Malate [extracellular space] ⇌ L-Malate [periplasm]

375. Malate transport via proton symport (2 H) (periplasm) (MALt2_2pp)
   2 H+ [periplasm] + L-Malate [periplasm] → 2 H+ [cytosol] + L-Malate [cytosol]
   Genes: Ir9_Rh_00802

376. M xylene transport out via proton antiport  periplasmexternal (MXYLt6)
   H+ [periplasm] + M-Xylene [periplasm] → H+ [cytosol] + M-Xylene [extracellular space]
   Genes: (Ir9_Rh_00231 and Ir9_Rh_00690 and Ir9_Rh_00691) or (Ir9_Rh_00783 and Ir9_Rh_01201 and Ir9_Rh_01204)

377. M xylene  outer membrane porin transport (M_Xylt1)
   M-Xylene [extracellular space] ⇌ M-Xylene [periplasm]

378. Novobiocin transport via diffusion (extracellular to periplasm) (NOVBCNtex)
   Novobiocin [extracellular space] ⇌ Novobiocin [periplasm]
   Genes: none (spontaneous)

379. Novobiocin transport via TolC system (NOVBCNtpp)
   H+ [periplasm] + Novobiocin [periplasm] → H+ [cytosol] + Novobiocin [extracellular space]
   Genes: Ir9_Rh_00884 and Ir9_Rh_01197 and Ir9_Rh_01201

380. P xylene transport out via proton antiport  periplasmexternal (PXYLt6)
   H+ [periplasm] + P-methyltoluene [periplasm] → H+ [cytosol] + P-methyltoluene [extracellular space]
   Genes: (Ir9_Rh_00231 and Ir9_Rh_00690 and Ir9_Rh_00691) or (Ir9_Rh_00783 and Ir9_Rh_01201 and Ir9_Rh_01204)

381. P xylene  outer membrane porin transport (P_Xylt1)
   P-methyltoluene [extracellular space] ⇌ P-methyltoluene [periplasm]

382. Spermidine transport via ABC system (SPMDabc), EC 3.6.3.31
   ATP [cytosol] + H2O [cytosol] + Spermidine [extracellular space] → ADP [cytosol] + H+ [cytosol] + Phosphate [cytosol] + Spermidine [cytosol]
   Genes: Ir9_Rh_01116

383. Spermidine transport in via proton antiport (SPMDt3i)
   H+ [extracellular space] + Spermidine [cytosol] → H+ [cytosol] + Spermidine [extracellular space]

384. Toluene  transport out via proton antiport  cytosolexternal (TOLt5)
   H+ [periplasm] + Toluene [cytosol] → H+ [cytosol] + Toluene [extracellular space]
   Genes: (Ir9_Rh_00231 and Ir9_Rh_00690 and Ir9_Rh_00691) or (Ir9_Rh_00783 and Ir9_Rh_01201 and Ir9_Rh_01204)

385. Toluene  outer membrane porin transport (TOLtex)
   Toluene [extracellular space] ⇌ Toluene [periplasm]
   Genes: Ir9_Rh_00313

386. Toluene transport out via proton antiport  periplasmexternal (TOLt6)
   H+ [periplasm] + Toluene [periplasm] → H+ [cytosol] + Toluene [extracellular space]
   Genes: (Ir9_Rh_00231 and Ir9_Rh_00690 and Ir9_Rh_00691) or (Ir9_Rh_00783 and Ir9_Rh_01201 and Ir9_Rh_01204)

387. Toluene transport via diffusion (TOLtpp)
   Toluene [periplasm] → Toluene [cytosol]

388. Toluene  transport out via proton antiport  cytosolperiplasm (TOLt7)
   H+ [periplasm] + Toluene [cytosol] → H+ [cytosol] + Toluene [periplasm]
   Genes: Ir9_Rh_00198

389. Tetracycline transport (TTRCYCt2pp)
   H+ [periplasm] + Tetracycline [periplasm] → H+ [cytosol] + Tetracycline [cytosol]

390. Tetracycline transport via TtgABC  system (TTRCYCt5)
   H+ [periplasm] + Tetracycline [cytosol] → H+ [cytosol] + Tetracycline [extracellular space]
   Genes: (Ir9_Rh_00231 and Ir9_Rh_00690 and Ir9_Rh_00691) or (Ir9_Rh_00783 and Ir9_Rh_01201 and Ir9_Rh_01204)

391. Tetracycline transport via diffusion (extracellular to periplasm) (TTRCYCtex)
   Tetracycline [extracellular space] ⇌ Tetracycline [periplasm]

392. Tetracycline transport via TolC system (TTRCYCtpp)
   H+ [periplasm] + Tetracycline [periplasm] → H+ [cytosol] + Tetracycline [extracellular space]
   Genes: (Ir9_Rh_00231 and Ir9_Rh_00690 and Ir9_Rh_00691) or (Ir9_Rh_00783 and Ir9_Rh_01201 and Ir9_Rh_01204) or (Ir9_Rh_00884 and Ir9_Rh_01197 and Ir9_Rh_01201)

393. Tetracycline Efflux  MSF (TTRCYCt7pp)
   H+ [periplasm] + Tetracycline [cytosol] → H+ [cytosol] + Tetracycline [periplasm]
   Genes: Ir9_Rh_00198

394. Zinc (Zn+2) transport out via proton antiport (periplasm) (ZN2t3pp)
   H+ [periplasm] + Zinc [cytosol] → H+ [cytosol] + Zinc [periplasm]
   Genes: Ir9_Rh_00424

395. Zinc  Zn2  transport out via proton antiport  periplasmexternal (ZN2t6)
   H+ [periplasm] + Zinc [periplasm] → H+ [cytosol] + Zinc [extracellular space]
   Genes: Ir9_Rh_00784

396. Zinc transport via ABC system (ZNabc), EC 3.6.3.5
   ATP [cytosol] + H2O [cytosol] + Zinc [extracellular space] → ADP [cytosol] + H+ [cytosol] + Phosphate [cytosol] + Zinc [cytosol]
   Genes: Ir9_Rh_00302 or Ir9_Rh_00626

397. Zinc  Zn2  transport out via proton antiport  cytosolexternal (ZN2t5)
   H+ [periplasm] + Zinc [cytosol] → H+ [cytosol] + Zinc [extracellular space]
   Genes: Ir9_Rh_00784

398. Zinc (Zn+2) transport via diffusion (extracellular to periplasm) (Zn2tex)
   Zinc [extracellular space] ⇌ Zinc [periplasm]
   Genes: Ir9_Rh_00313

399. Zinc (Zn+2) transport via ABC system (periplasm) (ZNabcpp), EC 3.6.3.5
   ATP [cytosol] + H2O [cytosol] + Zinc [periplasm] → ADP [cytosol] + H+ [cytosol] + Phosphate [cytosol] + Zinc [cytosol]
   Genes: Ir9_Rh_00427 or Ir9_Rh_00626 or (Ir9_Rh_00046 and Ir9_Rh_00427) or (Ir9_Rh_00046 and Ir9_Rh_00541) or (Ir9_Rh_00427 and Ir9_Rh_00541) or (Ir9_Rh_00046 and Ir9_Rh_00427 and Ir9_Rh_00541)